Organism: Homo sapiens

Receptors in cell-cell communication lists:
FZD5+LRP6: listed by CellCall (via LIANA), CellChatDB (via LIANA), CellChatDB v2, Cellinker (via LIANA), ICELLNET v2, LIANA consensus, OmniPath ligrecextra; WNT signalling; secreted signaling; KEGG: hsa04310; Wnt pathway; PMID 23209147, 28733458
FZD8+LRP6: listed by CellCall (via LIANA), CellChatDB (via LIANA), CellChatDB v2, Cellinker (via LIANA), ICELLNET v2, LIANA consensus, OmniPath ligrecextra; WNT signalling; secreted signaling; KEGG: hsa04310; Wnt pathway; PMID 23209147, 28733458
LRP5 (Low-density lipoprotein receptor-related protein 5): listed by CellCall (via LIANA), CellTalkDB, Cellinker (via LIANA), LRdb, NicheNet v1, NicheNet v2, OmniPath ligrecextra; predicted; stimulation; PMID 32196115, 15578921, 23209147
FZD1+LRP6: listed by CellCall (via LIANA), CellChatDB (via LIANA), CellChatDB v2, Cellinker (via LIANA), LIANA consensus, OmniPath ligrecextra; WNT signalling; secreted signaling; KEGG: hsa04310; PMID 23209147
FZD10+LRP6: listed by CellCall (via LIANA), CellChatDB (via LIANA), CellChatDB v2, Cellinker (via LIANA), LIANA consensus, OmniPath ligrecextra; WNT signalling; secreted signaling; KEGG: hsa04310; PMID 23209147
FZD2+LRP6: listed by CellCall (via LIANA), CellChatDB (via LIANA), CellChatDB v2, Cellinker (via LIANA), LIANA consensus, OmniPath ligrecextra; WNT signalling; secreted signaling; KEGG: hsa04310; PMID 23209147
FZD3+LRP6: listed by CellCall (via LIANA), CellChatDB (via LIANA), CellChatDB v2, Cellinker (via LIANA), LIANA consensus, OmniPath ligrecextra; WNT signalling; secreted signaling; KEGG: hsa04310; PMID 23209147
FZD4+LRP6: listed by CellCall (via LIANA), CellChatDB (via LIANA), CellChatDB v2, Cellinker (via LIANA), LIANA consensus, OmniPath ligrecextra; WNT signalling; secreted signaling; KEGG: hsa04310; PMID 23209147
FZD5+LRP5: listed by CellCall (via LIANA), CellChatDB (via LIANA), CellChatDB v2, ICELLNET v2, LIANA consensus, OmniPath ligrecextra; WNT signalling; secreted signaling; KEGG: hsa04310; Wnt pathway; PMID 23209147, 28733458
FZD6+LRP6: listed by CellCall (via LIANA), CellChatDB (via LIANA), CellChatDB v2, Cellinker (via LIANA), LIANA consensus, OmniPath ligrecextra; WNT signalling; secreted signaling; KEGG: hsa04310; PMID 23209147
FZD7+LRP6: listed by CellCall (via LIANA), CellChatDB (via LIANA), CellChatDB v2, Cellinker (via LIANA), LIANA consensus, OmniPath ligrecextra; WNT signalling; secreted signaling; KEGG: hsa04310; PMID 23209147
FZD8+LRP5: listed by CellCall (via LIANA), CellChatDB (via LIANA), CellChatDB v2, ICELLNET v2, LIANA consensus, OmniPath ligrecextra; WNT signalling; secreted signaling; KEGG: hsa04310; Wnt pathway; PMID 23209147, 28733458
FZD9+LRP6: listed by CellCall (via LIANA), CellChatDB (via LIANA), CellChatDB v2, Cellinker (via LIANA), LIANA consensus, OmniPath ligrecextra; WNT signalling; secreted signaling; KEGG: hsa04310; PMID 23209147
FZD1+LRP5: listed by CellCall (via LIANA), CellChatDB (via LIANA), CellChatDB v2, LIANA consensus, OmniPath ligrecextra; WNT signalling; secreted signaling; KEGG: hsa04310; PMID 23209147
FZD10+LRP5: listed by CellCall (via LIANA), CellChatDB (via LIANA), CellChatDB v2, LIANA consensus, OmniPath ligrecextra; WNT signalling; secreted signaling; KEGG: hsa04310; PMID 23209147
FZD2+LRP5: listed by CellCall (via LIANA), CellChatDB (via LIANA), CellChatDB v2, LIANA consensus, OmniPath ligrecextra; WNT signalling; secreted signaling; KEGG: hsa04310; PMID 23209147
FZD3+LRP5: listed by CellCall (via LIANA), CellChatDB (via LIANA), CellChatDB v2, LIANA consensus, OmniPath ligrecextra; WNT signalling; secreted signaling; KEGG: hsa04310; PMID 23209147
FZD4+LRP5: listed by CellCall (via LIANA), CellChatDB (via LIANA), CellChatDB v2, LIANA consensus, OmniPath ligrecextra; WNT signalling; secreted signaling; KEGG: hsa04310; PMID 23209147
FZD6+LRP5: listed by CellCall (via LIANA), CellChatDB (via LIANA), CellChatDB v2, LIANA consensus, OmniPath ligrecextra; WNT signalling; secreted signaling; KEGG: hsa04310; PMID 23209147
FZD7+LRP5: listed by CellCall (via LIANA), CellChatDB (via LIANA), CellChatDB v2, LIANA consensus, OmniPath ligrecextra; WNT signalling; secreted signaling; KEGG: hsa04310; PMID 23209147
FZD8 (Frizzled-8): listed by CellCall (via LIANA), ConnectomeDB2025, NicheNet v1, NicheNet v2, connectomeDB2020; secreted ligand; predicted; PMID 28733458
FZD9+LRP5: listed by CellCall (via LIANA), CellChatDB (via LIANA), CellChatDB v2, LIANA consensus, OmniPath ligrecextra; WNT signalling; secreted signaling; KEGG: hsa04310; PMID 23209147
LRP6 (Low-density lipoprotein receptor-related protein 6): listed by CellCall (via LIANA), Cellinker (via LIANA), ConnectomeDB2025, NicheNet v1, NicheNet v2; predicted; PMID 12900447, 33545636
FZD1 (Frizzled-1): listed by Kirouac 2010 (via LIANA), NicheNet v1, NicheNet v2, OmniPath ligrecextra; predicted; stimulation
FZD4 (Frizzled-4): listed by CellCall (via LIANA), ConnectomeDB2025, NicheNet v2, connectomeDB2020; secreted ligand; PMID 28733458
FZD5 (Frizzled-5): listed by CellCall (via LIANA), ConnectomeDB2025, NicheNet v2, connectomeDB2020; secreted ligand; PMID 28733458
FRZB (Secreted frizzled-related protein 3): listed by CellPhoneDB v5, NicheNet v1; Signaling by WNT inhibition; ligand-ligand; inhibitory; predicted; PMID 12775774
FZD2 (Frizzled-2): listed by NicheNet v1, NicheNet v2; predicted
FZD3 (Frizzled-3): listed by NicheNet v1, NicheNet v2; predicted
FZD7 (Frizzled-7): listed by NicheNet v1, NicheNet v2; predicted
SFRP1 (Secreted frizzled-related protein 1): listed by CellPhoneDB v5, NicheNet v1; Signaling by WNT inhibition; ligand-ligand; inhibitory; predicted; PMID 12775774
CER1 (Cerberus): listed by CellPhoneDB v5; Signaling by WNT inhibition; ligand-ligand; inhibitory; PMID 10067895
FZD10 (Frizzled-10): listed by NicheNet v2
FZD6 (Frizzled-6): listed by NicheNet v2
FZD9 (Frizzled-9): listed by NicheNet v2
LRP5+FZD1: listed by CellPhoneDB v5; Signaling by WNT; ligand-receptor; PMID 24532711
LRP5+FZD10: listed by CellPhoneDB v5; Signaling by WNT; ligand-receptor; PMID 24532711
LRP5+FZD2: listed by CellPhoneDB v5; Signaling by WNT; ligand-receptor; PMID 24532711
LRP5+FZD3: listed by CellPhoneDB v5; Signaling by WNT; ligand-receptor; PMID 24532711
LRP5+FZD4: listed by CellPhoneDB v5; Signaling by WNT; ligand-receptor; PMID 24532711
LRP5+FZD5: listed by CellPhoneDB v5; Signaling by WNT; ligand-receptor; PMID 24532711
LRP5+FZD6: listed by CellPhoneDB v5; Signaling by WNT; ligand-receptor; PMID 24532711
LRP5+FZD7: listed by CellPhoneDB v5; Signaling by WNT; ligand-receptor; PMID 24532711
LRP5+FZD8: listed by CellPhoneDB v5; Signaling by WNT; ligand-receptor; PMID 24532711
LRP5+FZD9: listed by CellPhoneDB v5; Signaling by WNT; ligand-receptor; PMID 24532711
LRP6+FZD1: listed by CellPhoneDB v5; Signaling by WNT; ligand-receptor; PMID 24532711
LRP6+FZD10: listed by CellPhoneDB v5; Signaling by WNT; ligand-receptor; PMID 24532711
LRP6+FZD2: listed by CellPhoneDB v5; Signaling by WNT; ligand-receptor; PMID 24532711
LRP6+FZD3: listed by CellPhoneDB v5; Signaling by WNT; ligand-receptor; PMID 24532711
LRP6+FZD4: listed by CellPhoneDB v5; Signaling by WNT; ligand-receptor; PMID 24532711
LRP6+FZD5: listed by CellPhoneDB v5; Signaling by WNT; ligand-receptor; PMID 24532711
LRP6+FZD6: listed by CellPhoneDB v5; Signaling by WNT; ligand-receptor; PMID 24532711
LRP6+FZD7: listed by CellPhoneDB v5; Signaling by WNT; ligand-receptor; PMID 24532711
LRP6+FZD8: listed by CellPhoneDB v5; Signaling by WNT; ligand-receptor; PMID 24532711
LRP6+FZD9: listed by CellPhoneDB v5; Signaling by WNT; ligand-receptor; PMID 24532711
PTK7 (Inactive tyrosine-protein kinase 7): listed by ConnectomeDB2025; PMID 21772251
ROR2 (Tyrosine-protein kinase transmembrane receptor ROR2): listed by ConnectomeDB2025; inferred from the human pair; PMID 30060804
SFRP2 (Secreted frizzled-related protein 2): listed by CellPhoneDB v5; Signaling by WNT inhibition; ligand-ligand; inhibitory; PMID 12775774
SFRP4 (Secreted frizzled-related protein 4): listed by CellPhoneDB v5; Signaling by WNT inhibition; ligand-ligand; inhibitory; PMID 12775774
SFRP5 (Secreted frizzled-related protein 5): listed by CellPhoneDB v5; Signaling by WNT inhibition; ligand-ligand; inhibitory; PMID 12775774
WIF1 (Wnt inhibitory factor 1): listed by CellPhoneDB v5; Signaling by WNT inhibition; ligand-ligand; inhibitory; PMID 12775774

Ligand: WNT8A
Protein name: Protein Wnt-8a